# ESPL1 (extra spindle pole bodies like 1, separase)

Organism: Homo sapiens
Source: PhosphoSitePlus regulatory sites

Modified sites with a known effect (5):
- S1126 phosphorylation: IAPSTNSsPVLKTKP | function: molecular association, regulation; enzymatic activity, inhibited; protein conformation | process: cell cycle regulation | protein binding: CCNB1 (induced); PIN1 (induced) | note: separation of sister chromatids and centriole engagement | PMID 11747808; 16868023; 17974570; 21743463; 25921067
- S1153 phosphorylation: CDCSLCAsPVLTAVC | function: molecular association, regulation | protein binding: PIN1 (induced) | PMID 25921067
- T1363 phosphorylation: AGPHVPFtVFEEVCP | function: enzymatic activity, inhibited | protein binding: CDK1 (induced) | note: phosphorylation of S1399 is a key residue in CDK1-dependent inhibition of separase | PMID 17974570
- S1399 phosphorylation: KVNFSDDsDLEDPVS | function: enzymatic activity, inhibited | protein binding: CDK1 (induced) | note: phosphorylation of S1399 is a key residue in CDK1-dependent inhibition of separase | PMID 17974570
- S1660 phosphorylation: ADQLQGLsLQEMPGD | function: molecular association, regulation; phosphorylation | process: cell cycle regulation; DNA repair, induced | protein binding: H2AX (induced) | note: NES phosphorylation | PMID 30305303

Protein type: EC 3.4.22.49; Protease
UniProt: Q14674
